FGF-2 promotes angiogenesis through a SRSF1/SRSF3/SRPK1-dependent axis that controls VEGFR1 splicing in endothelial cells
FGF-2 promotes angiogenesis through a SRSF1/SRSF3/SRPK1-dependent axis that controls VEGFR1 splicing in endothelial cells. Tao Jia, et al. BMC Biol. 2021;19:173. PMC8390225, F11

Graphical abstract for FGF-2-dependent regulation of sVEGFR1 splice variants in endothelial cells and its contribution to angiogenesis and lung tumorigenesis. In endothelial cells, FGF-2 stimulates a SRPK1/SRSF1/SRSF3 signaling pathway that controls VEGFR1 splicing in favor of sVEGFR1 splice variants, in particular sVEGFR1-ex12 (variant 4), that contribute to FGF-2 pro-angiogenic functions. In squamous lung carcinoma patients (LUSC), elevated sVEGFR1-ex12 usage value correlates with FGF-2/FGFR1 mRNA levels and with poor prognosis, thereby supporting a role of the FGF-2/FGFR1/sVEGFR1-ex12 signaling network in both physiological and pathological angiogenesis
